Pathway figure: Calmodulin-dependent nuclear import and disease
Paper: Calmodulin-driven Nuclear Entry: Trigger for Sex Determination and  Terminal Differentiation. John A. Hanover, et al. J Biol Chem. 2009 May 8;284(19):12593-12597. PMC2675987, FIGURE 1
Candidate Homo sapiens genes, from OCR of the figure and alias matching: SOX9, SRY, RAN

Caption: Calmodulin-dependent nuclear import and disease. A, our originally proposed model of two import pathways, triggered by Ran (resting) and calmodulin (activated). The housekeeping pathway is active in resting cells, is dependent on Ran/importins, and does not require increased cytosolic concentrations of calcium. Cell activation is accompanied by the release of calcium from intracellular stores. This increase in cytosolic calcium activates calmodulin (CaM·Ca+2) and allows for binding to and import of NLS-containing proteins. B, revised model based on the nuclear import of architectural transcription factors. The HMG box proteins SOX9 and SRY contain two NLSs (NLS1 and NLS2). These architectural transcription factors can enter the nucleus via the Ran/importin or calmodulin-Ca2+pathway. The calmodulin-Ca2+pathway is likely to require an importin β-like protein (Imp-β?) to facilitate movement through the nuclear pore. Once in the nucleus, the transcription factors bind and bend DNA. In the human sex reversal diseases campomelic dysplasia and Swyer syndrome, the import of SOX9 and SRY, respectively, is reduced. Mutations in each of these NLSs have been linked to disease, suggesting that both pathways are important but partially redundant.
